Equation: [(1->4)-6-phospho-alpha-D-glucosyl](n) + n ATP + n H2O = [(1->4)-3,6-bisphospho-alpha-D-glucosyl](n) + n AMP + n phosphate + 2n H(+)
Left side:
- [(1->4)-6-phospho-alpha-D-glucosyl](n): POLYMER:12983; formula H2O(C6H9O8P)n, charge (0)(-2)n; polymer of CHEBI:134068
- n x ATP [ATP(4−)]: CHEBI:30616; formula C10H12N5O13P3, charge -4; SMILES Nc1ncnc2c1ncn2[C@@H]1O[C@H](COP(=O)([O-])OP(=O)([O-])OP(=O)([O-])[O-])[C@@H](O)[C@H]1O
- n x H2O [water]: CHEBI:15377; formula H2O, charge 0; SMILES O
Right side:
- [(1->4)-3,6-bisphospho-alpha-D-glucosyl](n): POLYMER:14598; formula H2O(C6H8O11P2)n, charge (0)(-4)n; polymer of CHEBI:140561
- n x AMP [adenosine 5'-monophosphate(2−)]: CHEBI:456215; formula C10H12N5O7P, charge -2; SMILES Nc1ncnc2c1ncn2[C@@H]1O[C@H](COP(=O)([O-])[O-])[C@@H](O)[C@H]1O
- n x phosphate [hydrogenphosphate]: CHEBI:43474; formula HO4P, charge -2; SMILES O=P([O-])([O-])O
- 2n x H(+) [hydron]: CHEBI:15378; formula H, charge 1; SMILES [H+]
Status: approved, chemically balanced.

Enzymes curated in Swiss-Prot (2 proteins, 2 organisms):
- Arabidopsis thaliana (Mouse-ear cress): GWD3 (Q6ZY51; experimental; PMID:15618411, PMID:15686522)
- Oryza sativa subsp. japonica (Rice): GWD3 (Q2QTC2)

Literature: PMID:16914145, PMID:15618411, PMID:15686522

Enzyme classification: EC 2.7.9.5, phosphoglucan, water dikinase
Gene Ontology function: GO:0051752 phosphoglucan, water dikinase activity
Cross-references: MetaCyc 2.7.9.5-RXN
Rhea entry RHEA:10256.
